an N(4)-{6-O-sulfo-beta-D-GlcNAc-(1->2)-alpha-D-Man-(1->3)-[beta-D-GlcNAc-(1->2)-alpha-D-Man-(1->6)]-beta-D-Man-(1->4)-beta-D-GlcNAc-(1->4)-beta-D-GlcNAc}-L--asparaginyl-[protein] + UDP-alpha-D-galactose = an N(4)-{6-O-sulfo-beta-D-GlcNAc-(1->2)-alpha-D-Man-(1->3)-[beta-D-Gal-(1->4)-beta-D-GlcNAc-(1->2)-alpha-D-Man-(1->6)]-beta-D-Man-(1->4)-beta-D-GlcNAc-(1->4)-beta-D-GlcNAc}-L-asparaginyl-[protein] + UDP + H(+)
Rhea reaction RHEA:84283

Left side:
- an N(4)-{6-O-sulfo-beta-D-GlcNAc-(1->2)-alpha-D-Man-(1->3)-[beta-D-GlcNAc-(1->2)-alpha-D-Man-(1->6)]-beta-D-Man-(1->4)-beta-D-GlcNAc-(1->4)-beta-D-GlcNAc}-L--asparaginyl-[protein]: GENERIC:20335; reactive part an N(4)-{6-O-sulfo-beta-D-GlcNAc-(1->2)-alpha-D-Man-(1->3)-[beta-D-GlcNAc-(1->2)-alpha-D-Man-(1->6)]-beta-D-Man-(1->4)-beta-D-GlcNAc-(1->4)-beta-D-GlcNAc}-L-Asn residue (CHEBI:233660)
- UDP-alpha-D-galactose [UDP-α-D-galactose(2−)]: CHEBI:66914; formula C15H22N2O17P2, charge -2; SMILES O=c1ccn([C@@H]2O[C@H](COP(=O)([O-])OP(=O)([O-])O[C@H]3O[C@H](CO)[C@H](O)[C@H](O)[C@H]3O)[C@@H](O)[C@H]2O)c(=O)[nH]1
Right side:
- an N(4)-{6-O-sulfo-beta-D-GlcNAc-(1->2)-alpha-D-Man-(1->3)-[beta-D-Gal-(1->4)-beta-D-GlcNAc-(1->2)-alpha-D-Man-(1->6)]-beta-D-Man-(1->4)-beta-D-GlcNAc-(1->4)-beta-D-GlcNAc}-L-asparaginyl-[protein]: GENERIC:20337; reactive part an N(4)-{6-O-sulfo-beta-D-GlcNAc-(1->2)-alpha-D-Man-(1->3)-[beta-D-Gal-(1->4)-beta-D-GlcNAc-(1->2)-alpha-D-Man-(1->6)]-beta-D-Man-(1->4)-beta-D-GlcNAc-(1->4)-beta-D-GlcNAc}-L-Asn residue (CHEBI:233667)
- UDP [UDP(3−)]: CHEBI:58223; formula C9H11N2O12P2, charge -3; SMILES O=c1ccn([C@@H]2O[C@H](COP(=O)([O-])OP(=O)([O-])[O-])[C@@H](O)[C@H]2O)c(=O)[nH]1
- H(+) [hydron]: CHEBI:15378; formula H, charge 1; SMILES [H+]
Reaction SMILES (left to right): *N[C@@H](CC(=O)N[C@@H]1O[C@H](CO)[C@@H](O[C@@H]2O[C@H](CO)[C@@H](O[C@@H]3O[C@H](CO[C@H]4O[C@H](CO)[C@@H](O)[C@H](O)[C@@H]4O[C@@H]4O[C@H](CO)[C@@H](O)[C@H](O)[C@H]4NC(C)=O)[C@@H](O)[C@H](O[C@H]4O[C@H](CO)[C@@H](O)[C@H](O)[C@@H]4O[C@@H]4O[C@H](COS(=O)(=O)[O-])[C@@H](O)[C@H](O)[C@H]4NC(C)=O)[C@@H]3O)[C@H](O)[C@H]2NC(C)=O)[C@H](O)[C@H]1NC(C)=O)C(*)=O.O=C1C=CN([C@@H]2O[C@H](COP(=O)([O-])OP(=O)([O-])O[C@H]3O[C@H](CO)[C@H](O)[C@H](O)[C@H]3O)[C@@H](O)[C@H]2O)C(=O)N1>>*N[C@@H](CC(=O)N[C@@H]1O[C@H](CO)[C@@H](O[C@@H]2O[C@H](CO)[C@@H](O[C@@H]3O[C@H](CO[C@H]4O[C@H](CO)[C@@H](O)[C@H](O)[C@@H]4O[C@@H]4O[C@H](CO)[C@@H](O[C@@H]5O[C@H](CO)[C@H](O)[C@H](O)[C@H]5O)[C@H](O)[C@H]4NC(C)=O)[C@@H](O)[C@H](O[C@H]4O[C@H](CO)[C@@H](O)[C@H](O)[C@@H]4O[C@@H]4O[C@H](COS(=O)(=O)[O-])[C@@H](O)[C@H](O)[C@H]4NC(C)=O)[C@@H]3O)[C@H](O)[C@H]2NC(C)=O)[C@H](O)[C@H]1NC(C)=O)C(*)=O.O=C1C=CN([C@@H]2O[C@H](COP(=O)([O-])OP(=O)([O-])[O-])[C@@H](O)[C@H]2O)C(=O)N1.[H+]
Status: approved, chemically balanced.

Literature: PMID:35939855
